DRD5P1 (Homo sapiens): relations recorded in Comparative Toxicogenomics Database

DRD5P1 is affected by N-Nitrosopyrrolidine [PMID 32234424]; benzo[a]pyrene [PMID 32234424].